Pathway figure: Proposed mechanism of the SMPD3-SMS1 cycle in the Golgi complex
Paper: Neutral sphingomyelinase (SMPD3) deficiency disrupts the Golgi secretory pathway and causes growth inhibition. Wilhelm Stoffel, et al. Cell Death Dis. 2016 Nov;7(11):e2488. PMC5260872, F6
Candidate Homo sapiens genes, from OCR of the figure and alias matching: SMPD3, PC, CERT1, CPT2

Caption: Proposed mechanism of the SMPD3-SMS1 cycle in the Golgi complex. Proposed mechanism of maintenance of homeostasis and regulation of SM, PC, Cer- and DAG-pools in the SMPD3-SMS1-cycle of the Golgi complex
